MNXR137324: Acyl-coenzyme A oxidase

Reaction: hexadecanoyl-CoA (MNXM1106160) + O2 (MNXM735438) = trans-2-C16-CoA (MNXM5956) + H2O2 (MNXM732620)
Not balanced or not checked.
Compounds:
- hexadecanoyl-CoA (MNXM1106160; chebi:57379), C37H62N7O17P3S, charge -4, SMILES CCCCCCCCCCCCCCCC(=O)SCCNC(=O)CCNC(=O)[C@H](O)C(C)(C)COP(=O)([O-])OP(=O)([O-])OC[C@H]1O[C@@H](N2C=NC3=C2N=CN=C3N)[C@H](O)[C@@H]1OP(=O)([O-])[O-]
- O2 (MNXM735438; chebi:15379), O2, charge 0, SMILES O=O
- trans-2-C16-CoA (MNXM5956; seedM:cpd16834)
- H2O2 (MNXM732620; chebi:16240), H2O2, charge 0, SMILES [H]OO[H]

The same reaction in each source database:
- ModelSEED rxn13063 (Acyl-coenzyme A oxidase; POX1_2): O2 + Palmitoyl-CoA = H2O2 + trans-2-C16-CoA
